cAMP can regulate multidrug-resistance in lung cancer through the regulation of plenty of downstream effectors, which is participating in the cAMP signaling pathway such as the classical PKA and CREB or some other useful effectors
A perspective profile of ADCY1 in cAMP signaling with drug-resistance in lung cancer. Ting Zou, et al. J Cancer. 2019;10(27):6848-6857. PMC6909948, F4

cAMP can regulate multidrug-resistance in lung cancer through the regulation of plenty of downstream effectors, which is participating in the cAMP signaling pathway such as the classical PKA and CREB or some other useful effectors. Through the regulation of these downstream effectors, cAMP can modulate cell apoptosis, cell survival, cell growth, cell cycle and cell proliferation which will have an effect on multidrug-resistance in lung cancer treatment.

Candidate Homo sapiens genes, from OCR of the figure and alias matching: GSK3B, CTNNB1, ATM, SIRT6, CFTR
